F-box protein 11
KEGG ortholog K10297
Symbol: FBXO11

Diseases
  Syndromic intellectual developmental disorder (H02463)

Functional classification
  KEGG Orthology (KO) > Brite Hierarchies > Protein families: genetic information processing > Ubiquitin system
  Ubiquitin system > Ubiquitin ligases (E3) > Multi subunit type E3 > SCF complex > Target recognizing subunit (F-box)

Genes in model organisms
  Homo sapiens (human): FBXO11
  Mus musculus (house mouse): Fbxo11
  Drosophila melanogaster (fruit fly): FBXO11
  Caenorhabditis elegans (nematode): dre-1
  Rattus norvegicus (rat): Fbxo11
  Danio rerio (zebrafish): fbxo11b, fbxo11a

References
  Abida WM et al. FBXO11 promotes the Neddylation of p53 and inhibits its transcriptional activity. J Biol Chem 282:1797-804 (2007) doi:10.1074/jbc.M609001200
